Curated chemical-gene interactions, Comparative Toxicogenomics Database
Organism: organism not stated

Interactions in context:
- CYP3A4 protein results in increased chemical synthesis of the compound (PMID 19755414)

Compound: noroxycodone (MeSH C077256)
